Relations of Homo sapiens ITGAX in Comparative Toxicogenomics Database, through Pathway Commons
Pathway Commons computed the links between genes from records about chemicals. Many just mean that two genes share a chemical or a treatment in the cited papers.

ITGAX has its expression controlled by LAT2 [PMID 32587277]; OGT [PMID 32272438]; RELA [PMID 16174796]; TGFB1 [PMID 15988048].
ITGAX is affected by 4,4'-sulfonyldiphenol [PMID 33476716]; 5-aza-2'-deoxycytidine [PMID 23300844]; 9-cis-retinoic acid; Aflatoxin B2 alpha [PMID 30157460]; Arsenic Trioxide [PMID 16174796, 32587277]; BKM120 [PMID 36139627]; CGP 52608 [PMID 28238834]; Delta(9)-tetrahydrocannabinol [PMID 32272438]; N(alpha)-methyl-L-tryptophan [PMID 31054353]; O-methyleugenol [PMID 32234424]; Vanadium [PMID 19000753]; Vitamin D metabolite [PMID 15964820]; Zinc deficiency [PMID 16979875, 19071009]; aldehyde [PMID 25014914]; all-trans-retinoic acid [PMID 15770638, 15988048, 16764927, 17361223, 33167477]; atorvastatin [PMID 18333374]; benzo[a]pyrene [PMID 22316170, 27901495, 32234424]; bisphenol A [PMID 32080224]; bryostatin 1 [PMID 10741703]; butanal [PMID 26079696]; calciol [PMID 15988048]; calcitriol [PMID 26485663]; chlorpyrifos [PMID 23994500]; cimetidine [PMID 11556524]; cisplatin [PMID 23300844, 27392435].
ITGAX is affected by dimethyl sulfoxide [PMID 15964820]; heparin [PMID 8993250]; irinotecan [PMID 15956246]; nickel atom [PMID 25583101]; ozone [PMID 35430440]; pentanal [PMID 26079696]; phorbol 13-acetate 12-myristate [PMID 16979875]; propanal [PMID 26079696]; protein kinase inhibitor [PMID 28003376]; silicon dioxide [PMID 25895662]; sodium dichromate [PMID 17685462]; sotorasib [PMID 36139627]; succimer [PMID 26378955]; sulforaphane [PMID 26833863]; trametinib [PMID 36139627]; triprolidine [PMID 11556524]; tris(2-butoxyethyl) phosphate [PMID 29024780].
ITGAX is in a complex with RORA.